Candidate Homo sapiens genes, from OCR of the figure and alias matching: CCL22, TPH1, IRF6

Caption: A conceptual model for 5-HT uptake and release by DCs and the immunologic consequences. Immature DCs (iDC) may sequester 5-HT released by platelets or mast cells at sites of injury and inflammation, which they in turn secrete via a Ca2+-dependent exocytotic pathway on encountering naive, cognate T cells. High local concentrations of 5-HT within DC–T-cell synaptic junctions suppress further production of cAMP and facilitate T-cell proliferation. CD40-CD40 ligand signaling up-regulates DC SERT expression and thereby promotes uptake of 5-HT passively released from activated T cells. Mature DCs (mDC) may shuttle 5-HT between activated and naive T cells, thereby amplifying adaptive immune responses.
Paper: A novel form of immune signaling revealed by transmission of the inflammatory mediator serotonin between dendritic cells and T cells. Peta J. O'Connell, et al. Blood. 2006 Feb 1;107(3):1010-1017. PMC1895901, Figure 7
Pathway figure: A conceptual model for 5-HT uptake and release by DCs and the immunologic consequences
